Pathway: enterobactin biosynthesis
Organism: Escherichia coli O157:H7

Class: Siderophore biosynthesis

Member: Enterobactin synthase component B, gene entB (Z0737), UniProt P0ADI5, EC 6.3.2.14, 3.3.2.1
  3 2,3-dihydroxybenzoate + 3 L-serine + 6 ATP = enterobactin + 6 AMP + 6 diphosphate + 4 H(+) [RHEA:30571]
  isochorismate + H2O = (2S,3S)-2,3-dihydroxy-2,3-dihydrobenzoate + pyruvate [RHEA:11112]
  Cofactors: Mg(2+)
  Location: Cytoplasm
  Evidence for the pathway: by similarity
Member: Isochorismate synthase EntC, gene entC (Z0735), UniProt P0AEJ3, EC 5.4.4.2
  chorismate = isochorismate [RHEA:18985]
  Cofactors: Mg(2+)
  Function: Involved in the biosynthesis of the siderophore enterobactin (macrocyclic trimeric lactone of N-(2,3-dihydroxybenzoyl)-serine). Catalyzes the reversible conversion of chorismate to isochorismate.
  Evidence for the pathway: by similarity
Member: Enterobactin synthase component D, gene entD (Z0723), UniProt P0A3B9, EC 2.7.8.-
  apo-[aryl-carrier protein] + CoA = holo-[aryl-carrier protein] + adenosine 3',5'-bisphosphate + H(+) [RHEA:48404]
  apo-[peptidyl-carrier protein] + CoA = holo-[peptidyl-carrier protein] + adenosine 3',5'-bisphosphate + H(+) [RHEA:46228]
  Cofactors: Mg(2+)
  Location: Membrane
  Function: Involved in the biosynthesis of the siderophore enterobactin (enterochelin), which is a macrocyclic trimeric lactone of N-(2,3-dihydroxybenzoyl)-serine. The serine trilactone serves as a scaffolding for the three catechol functionalities that provide hexadentate coordination for the tightly ligated iron(2+) atoms. Plays an essential role in the assembly of the enterobactin by catalyzing the transfer of the 4'-phosphopantetheine (Ppant) moiety from coenzyme A to the apo-domains of both EntB (ArCP domain) and EntF (PCP domain) to yield their holo-forms which make them competent for the activation of 2,3-dihydroxybenzoate (DHB) and L-serine, respectively.
  Evidence for the pathway: by similarity
Member: Enterobactin synthase component E, gene entE (Z0736), UniProt Q8XBV3, EC 6.3.2.14, 6.2.1.71
  3 2,3-dihydroxybenzoate + 3 L-serine + 6 ATP = enterobactin + 6 AMP + 6 diphosphate + 4 H(+) [RHEA:30571]
  2,3-dihydroxybenzoate + holo-[ACP] + ATP = 2,3-dihydroxybenzoyl-[ACP] + AMP + diphosphate [RHEA:61652]
  2,3-dihydroxybenzoyl-5'-AMP + holo-[ACP] = 2,3-dihydroxybenzoyl-[ACP] + AMP + H(+) [RHEA:48604]
  Location: Membrane
  Evidence for the pathway: by similarity
Member: Enterobactin synthase component F, gene entF (Z0727), UniProt Q8XBV9, EC 6.3.2.14, 6.2.1.72
  3 2,3-dihydroxybenzoate + 3 L-serine + 6 ATP = enterobactin + 6 AMP + 6 diphosphate + 4 H(+) [RHEA:30571]
  holo-[peptidyl-carrier protein] + L-serine + ATP = L-seryl-[peptidyl-carrier protein] + AMP + diphosphate [RHEA:61704]
  Cofactors: pantetheine 4'-phosphate
  Location: Cytoplasm
  Evidence for the pathway: by similarity
